(2R,3S,4S,7R)-3-(acetyloxy)-4,6-dimethyl-6,11-diazatetracyclo[7.6.1.02,7.012,16]hexadeca-1(16),9,12,14-tetraen-6-ium (cpd36043) in ModelSEED biochemistry

formula C18H23N2O2, charge 1, mass 299.392; SMILES CC(=O)O[C@@H]1[C@@H]2c3cccc4[nH]cc(c34)C[C@H]2[NH+](C)C[C@@H]1C; InChIKey GJSSYQDXZLZOLR-IMKJFWDFSA-O

Synonyms: (8beta,9beta)-6,8-dimethylergolin-6-ium-9-yl acetate; 6,8beta-dimethylergolin-9beta-yl acetate

MetaCyc CPD-14468; ChEBI 67145

Formed in:
- Acetyl-CoA + (2R,3S,4S,7R)-3-hydroxy-4,6-dimethyl-6,11-diazatetracyclo[7.6.1.02,7.012,16]hexadeca-1(16),9,12,14-tetraen-6-ium <=> CoA + (2R,3S,4S,7R)-3-(acetyloxy)-4,6-dimethyl-6,11-diazatetracyclo[7.6.1.02,7.012,16]hexadeca-1(16),9,12,14-tetraen-6-ium (rxn43562, EC 2.3.1.205)
Consumed in:
- DMAPP + (2R,3S,4S,7R)-3-(acetyloxy)-4,6-dimethyl-6,11-diazatetracyclo[7.6.1.02,7.012,16]hexadeca-1(16),9,12,14-tetraen-6-ium => PPi + (2R,3S,4S,7R)-3-(acetyloxy)-4,6-dimethyl-10-(2-methylbut-3-en-2-yl)-6,11-diazatetracyclo[7.6.1.02,7.012,16]hexadeca-1(16),9,12,14-tetraen-6-ium (rxn46335, EC 2.5.1.100)